Schematic view of the various isoforms of the PI3K/AKT/mTOR signaling pathway
Non-coding RNAs and regulation of the PI3K signaling pathway in lung cancer: Recent insights and potential clinical applications. Mehrdad Hashemi, et al. Noncoding RNA Res. 2025 Apr;11(NA). PMC11665378, F2

Schematic view of the various isoforms of the PI3K/AKT/mTOR signaling pathway. Each isoform plays a distinct role in cellular processes, including growth, proliferation, and survival. Understanding these isoforms is crucial for elucidating their contributions to cancer biology and therapeutic targeting

Candidate Homo sapiens genes, from OCR of the figure and alias matching: FZD4, NMUR1, LPAR3, LGR6, MRGPRX3, MRGPRX4, GPR151, OXER1, GPRC6A, MRGPRX1, VN1R17P, GPR166P, GRM1, GRM2, GRM3, GRM4, GRM5, GRM6, GRM7, GRM8, CASR, GABBR1, GABBR2, GPR156, GPR158, GPR179, GPRC5A, GPRC5B, GPRC5C, GPRC5D, PIK3R1, PIK3R2, ARHGEF7, CBFA2T2, PPP1R13B, PPP1R12C, PIK3CA, PIK3R5, EGFR, PIK3C2A, PIK3CB, PIK3CD, PIK3CG, PIK3R3, PIK3R4, PIK3R6, C2, PIK3C3
